FabR - Pasteurellales
Pasteurellales, RegPrecise 3

Biological process: Fatty acid biosynthesis
Effector: Unsaturated acyl-ACP; Unsaturated acyl-CoA
Regulator family: TetR
Regulator type: Transcription factor
Regulation mode: repressor
Genomes: Haemophilus influenzae Rd KW20 (2 genes); Mannheimia succiniciproducens MBEL55E (3 genes); Haemophilus ducreyi 35000HP (2 genes); Pasteurella multocida subsp. multocida str. Pm70 (2 genes); Actinobacillus succinogenes 130Z (2 genes); Actinobacillus pleuropneumoniae serovar 7 str. AP76 (2 genes); Haemophilus parasuis SH0165 (2 genes); Aggregatibacter aphrophilus NJ8700 (3 genes)
Most common sites: TGCGAACAAGTGTTAGCT, AGCGCACAACTGTTCGCT, AGCGAACACTTGTTAGCT, AGCTAACAAATGTAAGTT, AGCGTACAAATGTAAACT, AGCTAACAGTTGTTAGCT

Regulated gene orthologs, most conserved first:
- fabA (3-hydroxydecanoyl-[acyl-carrier-protein] dehydratase (EC 4.2.1.60)): 8 of 8 genomes (HI1325, MS1194, HD0181, PM0484, Asuc_1443, APP7_1976, HAPS_2242, NT05HA_0871)
- lcfH (putative long-chain-fatty-acid--CoA ligase): 6 of 8 genomes (HI0002, MS2265, PM0925, APP7_1520, HAPS_1695, NT05HA_0066)
- fabB (3-oxoacyl-[acyl-carrier-protein] synthase, KASI (EC 2.3.1.41)): 4 of 8 genomes (MS1591, HD0612, Asuc_0888, NT05HA_1266)
